beta-alanyl-CoA ammonia-lyase
EC 4.3.1.6
Class: Lyases > Carbon-nitrogen lyases > Ammonia-lyases
Systematic name: beta-alanyl-CoA ammonia-lyase (acryloyl-CoA-forming)
Also called: beta-alanyl coenzyme A ammonia-lyase

[Reaction]
  beta-alanyl-CoA = acryloyl-CoA + NH3

[Reactions in KEGG]
  alpha-Amino acid <=> 2,3-Ene acid + Ammonia (R06132)
  beta-Alanyl-CoA <=> Propenoyl-CoA + Ammonia (R03046)

[Substrates]
  beta-alanyl-CoA

[Products]
  acryloyl-CoA; NH3

[Pathways]
  beta-Alanine metabolism (map00410)
  Propanoate metabolism (map00640)

[Comment]
  The reaction has only been demonstrated in the direction of addition of ammonia.

[History]
  EC 4.3.1.6 created 1965

[References]
  Stadtman ER. The enzymic synthesis of beta-alanyl coenzyme A. J Am Chem Soc 77:5765-5766 (1955)
